Reaction: an epoxide + H2O (WATER) = (9Z,11E,15Z)-(13S)-Hydroperoxyoctadeca-(9,11,15)-trienoate (MNXM732342)
Not balanced or not checked.
Compounds:
- an epoxide (named as in the source reaction)
- H2O (WATER; mnx:WATER), H2O, charge 0, SMILES [H]O[H]
- (9Z,11E,15Z)-(13S)-Hydroperoxyoctadeca-(9,11,15)-trienoate (MNXM732342; sabiorkM:26154)

The same reaction in each source database:
- SABIO-RK: (9Z,11E,15Z)-(13S)-Hydroperoxyoctadeca-(9,11,15)-trienoate = H2O + Epoxide

Names: hydroperoxide dehydratase
EC numbers: 4.2.1.92 (hydroperoxide dehydratase)
Source identifiers: SABIO-RK 11019
MetaNetX MNXR130219
